MNXR187282: reaction in the MetaNetX namespace

Reaction: S-CD-Apo-SP-Complex = D-form-FeS-Cluster-Scaffold-Proteins + an S-sulfanyl-[L-cysteine desulfurase]
Not balanced or not checked.

The same reaction in each source database:
- ModelSEED rxn47132: Persulfurated-L-cysteine-desulfurases + D-form-FeS-Cluster-Scaffold-Proteins = S-CD-Apo-SP-Complex
